# Cytochrome P450 monooxygenase pyr3 (gene PYR3, UniProt A4D9R2, HMDBP14143); also called Pyripyropene synthesis protein 3

Organism: Aspergillus fumigatus Af293
EC: 1.-.-.-
Specific function: Cytochrome P450 monooxygenase; part of the gene cluster that mediates the biosynthesis of pyripyropene A, a specific human acyl-coenzyme A:cholesterol acyltransferase 2 inhibitor (PubMed:20861902). The first step of the pathway is the synthesis of nicotinyl-CoA from nicotinic acid by the nicotinic acid-CoA ligase pyr1 (PubMed:20861902). Nicotinyl-CoA is then a substrate of polyketide synthase pyr2 to produce 4-hydroxy-6-(3-pyridinyl)-2H-pyran-2-one (HPPO) which is further prenylated by the polyprenyl transferase pyr6 to yield farnesyl-HPPO (PubMed:20861902). The next steps consist of an epoxidation of farnesyl-HPPO to epoxyfarnesyl-HPPO by FAD-dependent monooxygenase pyr5 and a cyclization of the terpenoid portion by the terpene cyclase pyr4 to yield deacetyl-pyripyropene E (PubMed:20861902). The 2 cytochrome P450 monooxygenases pyr3 and pyr9, and the 2 acetyltransferases pyr7 and pyr8 are involved in the conversion of deacetyl-pyripyropene E into pyripyropene A through several cycles of oxidation and acetylation steps (PubMed:20861902). Pyr7 acetylates deacetyl-pyripyropene E to pyripyropene E which is oxidized to 11-deacetyl-pyripyropene O by pyr3, which is in turn acetylated into pyripyropene O by pyr8 (PubMed:21224862, PubMed:26019565). Pyripyropene O is then oxidized to deacetyl-pyripyropene A by pyr9 (PubMed:21224862). Deacetyl-pyripyropene A is finally acetylated to pyripyropene A by pyr8 (PubMed:26019565).
Domains: p450 (PF00067)

## Associated metabolites
Pyripyropene A

## Pathways
terpenoid biosynthesis

## Gene Ontology
Biological process: terpenoid biosynthetic process
Cellular component: integral to membrane
Molecular function: iron ion binding; monooxygenase activity; heme binding; oxidoreductase activity, acting on paired donors, with incorporation or reduction of molecular oxygen

## References
PMID 16372009, PMID 8534106, PMID 18997389, PMID 19571395, PMID 21224862, PMID 26019565, PMID 20861902